(Z)-6'-hydroxyferulate (cpd32493) in ModelSEED biochemistry

formula C10H9O5, charge -1, mass 209.178; SMILES COc1cc(/C=C\C(=O)[O-])c(O)cc1O; InChIKey QVTORZSLDIMFQS-IHWYPQMZSA-M

Synonyms: cis-6'-hydroxyferulate; cis-6'-hydroxyferulic acid

MetaCyc CPD-15076

Formed in:
- (E)-6'-hydroxyferulate <=> (Z)-6'-hydroxyferulate (rxn47605)
- Scopoletin => (Z)-6'-hydroxyferulate (rxn48479)